MNXR167898: reaction in the MetaNetX namespace

Reaction: sn-glycerol 3-phosphocholine (MNXM1369256) + 1,2-dihexadecanoyl-sn-glycero-3-phosphocholine (MNXM32122) = 2 2-hexadecanoyl-sn-glycero-3-phosphocholine (MNXM481111)
Mass and charge balanced.
Compounds:
- sn-glycerol 3-phosphocholine (MNXM1369256; chebi:16870), C8H20NO6P, charge 0, SMILES C[N+](C)(C)CCOP(=O)([O-])OC[C@H](O)CO
- 1,2-dihexadecanoyl-sn-glycero-3-phosphocholine (MNXM32122; chebi:72999), C40H80NO8P, charge 0, SMILES CCCCCCCCCCCCCCCC(=O)OC[C@H](COP(=O)([O-])OCC[N+](C)(C)C)OC(=O)CCCCCCCCCCCCCCC
- 2-hexadecanoyl-sn-glycero-3-phosphocholine (MNXM481111; chebi:76078), C24H50NO7P, charge 0, SMILES CCCCCCCCCCCCCCCC(=O)O[C@H](CO)COP(=O)([O-])OCC[N+](C)(C)C

The same reaction in each source database:
- Rhea 40907: 2 2-hexadecanoyl-sn-glycero-3-phosphocholine = 1,2-dihexadecanoyl-sn-glycero-3-phosphocholine + sn-glycerol 3-phosphocholine
